Reaction: diphosphate (MNXM11) + (R)-lipoyl-5'-AMP (MNXM732889) = (R)-lipoate (MNXM1371179) + H(+) (MNXM1) + ATP (MNXM3)
Mass and charge balanced.
Compounds:
- diphosphate (MNXM11; chebi:33019), HO7P2, charge -3, SMILES [H]OP(=O)([O-])OP(=O)([O-])[O-]
- (R)-lipoyl-5'-AMP (MNXM732889; chebi:83091), C18H25N5O8PS2, charge -1, SMILES NC1=NC=NC2=C1N=CN2[C@@H]1O[C@H](COP(=O)([O-])OC(=O)CCCC[C@@H]2CCSS2)[C@@H](O)[C@H]1O
- (R)-lipoate (MNXM1371179; chebi:83088), C8H13O2S2, charge -1, SMILES O=C([O-])CCCC[C@@H]1CCSS1
- H(+) (MNXM1; mnx:PROTON), H, charge 1, SMILES [H+]
- ATP (MNXM3; chebi:30616), C10H12N5O13P3, charge -4, SMILES NC1=NC=NC2=C1N=CN2[C@@H]1O[C@H](COP(=O)([O-])OP(=O)([O-])OP(=O)([O-])[O-])[C@@H](O)[C@H]1O

The same reaction in each source database:
- KEGG: ATP + (R)-Lipoate <=> Diphosphate + Lipoyl-AMP
- MetaCyc: (R)-lipoate + ATP + H+ => [(R)-lipoyl]adenylate + diphosphate
- Rhea: (R)-lipoate + ATP + H(+) = (R)-lipoyl-5'-AMP + diphosphate
- ModelSEED: ATP + Lipoate = PPi + Lipoyl-AMP
- ModelSEED: ATP + (R)-Lipoic acid = PPi + Lipoyl-AMP

Names: ATP:lipoate adenylyltransferase; R07770; lipoate adenylyl transferase; lipoate--protein ligase
EC numbers: 2.7.7.63 (Transferred entry: 6.3.1.20); 6.3.1.20 (lipoate--protein ligase)
Source identifiers: KEGG R07770, MetaCyc RXN-8654, Rhea 12913, ModelSEED rxn07584, ModelSEED rxn15699
MetaNetX MNXR145439
